Organism: Thermomicrobium roseum (strain ATCC 27502 / DSM 5159 / P-2)

Sub-pathway: S-adenosylmethioninamine from S-adenosyl-L-methionine
Step 1 of 1: S-adenosylmethionine decarboxylase proenzyme, gene speH (trd_0217), UniProt B9KXN0, EC 4.1.1.50
  S-adenosyl-L-methionine + H(+) = S-adenosyl 3-(methylsulfanyl)propylamine + CO2 [RHEA:15981]
  Cofactors: pyruvate
  Function: Catalyzes the decarboxylation of S-adenosylmethionine to S-adenosylmethioninamine (dcAdoMet), the propylamine donor required for the synthesis of the polyamines spermine and spermidine from the diamine putrescine.
  Evidence for the pathway: by sequence model

Pathway: S-adenosylmethioninamine biosynthesis (amine and polyamine biosynthesis) in Thermomicrobium roseum (strain ATCC 27502 / DSM 5159 / P-2).
